Causal activity model. Organism: Danio rerio.

1. activity of ccm2 [PMID 33301422]
   is causally upstream of or within positive regulation of vasculature development [PMID 33301422]
2. activity of ccm2 [PMID 33301422]
   is causally upstream of or within venous blood vessel morphogenesis [PMID 33301422]
3. activity of adrb1 [PMID 33301422]
   is causally upstream of or within venous blood vessel morphogenesis [PMID 33301422]
Other statements:
- ccm2
- molecular_function
- positive regulation of vasculature development
- venous blood vessel morphogenesis

Gene products: adrb1, ccm2

Model: Venous blood vessel morphogenesis by ccm2 and adrb1 Drer